Cadmium
Myodes glareolus, Comparative Toxicogenomics Database, MeSH D002104

Cadmium results in increased expression of mRNA:
- MT1, MT2 (PMID 17328220)

Cadmium results in decreased activity of protein:
- GPX1 (PMID 16674991)
